Cenpk (MGI:MGI:1926210)
GO-CAM causal activity model. Organism: Mus musculus.

Annotated activities:
- Cenpk acts causally upstream of or within positive regulation of transcription by RNA polymerase II [PMID 10996314]
- Cenpk has protein binding; input Sox6 [PMID 10996314]
Other statements:
- Cenpk (located in nucleus) [PMID 10996314]